Curated chemical-gene interactions, Comparative Toxicogenomics Database
Organism: Homo sapiens

The compound results in decreased expression of mRNA:
- CCND1, CTNNB1, ID2, JUN, MYC (PMID 15670817)
- ERCC1, ERCC4 (PMID 22228707)
- MIR126 (PMID 32006662)

The compound results in increased expression of mRNA:
- BGLAP, CDKN1A, SPP1 (PMID 15670817)
- ADIPOQ (PMID 18815186)

The compound results in decreased expression of protein:
- ERCC1, ERCC4, FN1 (PMID 22228707)

The compound results in decreased activity of protein:
- PARP1 (PMID 15075382)

Interactions in context:
- the compound promotes the reaction [T0901317 results in increased expression of ABCA1 mRNA] (PMID 27026705)
- the compound inhibits the reaction [Capsaicin results in increased phosphorylation of and results in increased activity of ATM protein] (PMID 22226932)
- the compound promotes the reaction [RB1 protein binds to E2F1 protein] (PMID 15670817)
- the compound inhibits the reaction [Glucose results in increased expression of ERCC1 mRNA] (PMID 22228707)
- the compound inhibits the reaction [Glucose results in increased expression of ERCC1 protein] (PMID 22228707)
- the compound inhibits the reaction [Glucose results in increased expression of ERCC4 mRNA] (PMID 22228707)
- the compound inhibits the reaction [Glucose results in increased expression of ERCC4 protein] (PMID 22228707)
- the compound inhibits the reaction [ERCC6 gene mutant form results in increased abundance of Superoxides] (PMID 25440059)
- ERCC6 gene mutant form affects the susceptibility to the compound (PMID 25440059)
- the compound inhibits the reaction [Glucose results in increased expression of FN1 mRNA] (PMID 22228707)
- the compound inhibits the reaction [hydroquinone results in increased expression of HRAS protein] (PMID 26047893)
- the compound inhibits the reaction [Glucose inhibits the reaction [MAFA protein binds to INS promoter]] (PMID 16505238)
- the compound inhibits the reaction [Glucose results in increased expression of INS mRNA] (PMID 16505238)
- the compound inhibits the reaction [Glucose results in increased expression of INS protein] (PMID 16505238)
- the compound inhibits the reaction [Asbestos, Crocidolite results in increased expression of MIR126 mRNA] (PMID 32006662)
- [Decitabine co-treated with the compound] inhibits the reaction [Asbestos, Crocidolite results in increased expression of MIR126 mRNA] (PMID 32006662)
- the compound inhibits the reaction [Asbestos, Amosite results in increased activity of PARP1 protein] (PMID 11217149)
- the compound inhibits the reaction [Asbestos, Crocidolite results in increased activity of PARP1 protein] (PMID 21543585)
- the compound inhibits the reaction [Benzoyl Peroxide results in increased activity of PARP1 protein] (PMID 2120135, 2126186)
- the compound inhibits the reaction [Capsaicin results in increased ADP-ribosylation of PARP1 protein modified form] (PMID 22226932)
- the compound inhibits the reaction [Hydrogen Peroxide results in increased activity of PARP1 protein] (PMID 11217149)
- the compound inhibits the reaction [hydroquinone results in increased expression of PARP1 protein] (PMID 26047893)
- the compound inhibits the reaction [Lithocholic Acid analog results in increased activity of PARP1 protein] (PMID 2120135)
- the compound inhibits the reaction [mezerein results in increased activity of PARP1 protein] (PMID 2120135)
- the compound inhibits the reaction [PARP1 protein results in increased susceptibility to [Potassium Dichromate co-treated with nickel sulfate]] (PMID 20493934)
- the compound inhibits the reaction [Smoke analog results in increased activity of PARP1 protein] (PMID 11217149)
- the compound inhibits the reaction [sodium arsenite results in decreased expression of PARP1 protein] (PMID 36958258)
- the compound inhibits the reaction [Tetradecanoylphorbol Acetate results in increased activity of PARP1 protein] (PMID 2120135, 2126186)
- the compound promotes the reaction [Capsaicin results in increased cleavage of and results in increased activity of PARP1 protein] (PMID 22226932)
- the compound promotes the reaction [Capsaicin results in increased expression of PARP1 protein] (PMID 22226932)
- [the compound results in decreased activity of PARP1 protein] inhibits the reaction [Tetrachlorodibenzodioxin results in decreased abundance of NAD] (PMID 17669606)
- [the compound results in decreased activity of PARP1 protein] inhibits the reaction [Tetrachlorodibenzodioxin results in decreased abundance of NADP] (PMID 17669606)
- [the compound results in decreased activity of PARP1 protein] which results in increased susceptibility to Cisplatin (PMID 21399878)
- PARP2 protein binds to the compound (PMID 20092359)
- the compound inhibits the reaction [Capsaicin results in increased phosphorylation of and results in increased activity of PRKDC protein] (PMID 22226932)
- the compound results in decreased phosphorylation of and results in increased activity of RB1 protein (PMID 15670817)
- the compound inhibits the reaction [Resveratrol results in increased phosphorylation of STK11 protein] (PMID 19620254)
- the compound inhibits the reaction [TERT protein mutant form results in decreased susceptibility to Temozolomide] (PMID 12488552)
- the compound inhibits the reaction [Capsaicin results in increased expression of TP53 protein] (PMID 22226932)
- the compound inhibits the reaction [Capsaicin results in increased phosphorylation of and results in increased activity of TP53 protein] (PMID 22226932)

Effects on cell and tissue processes:
- [Hydrogen Peroxide co-treated with the compound] results in increased apoptotic process, in U937 Cells (PMID 10486581)
- the compound inhibits the reaction [Asbestos, Amosite results in increased cell death], in Lung, Cell Line, Tumor (PMID 11217149)
- the compound inhibits the reaction [Asbestos, Crocidolite results in increased cell death], in Epithelial Cells, Cells, Cultured (PMID 20616036)
- the compound inhibits the reaction [Smoke analog results in increased cell death], in Lung, Cell Line, Tumor (PMID 11217149)
- the compound inhibits the reaction [Glucose results in increased cellular response to DNA damage stimulus], in Human Umbilical Vein Endothelial Cells (PMID 22228707)
- the compound inhibits the reaction [Methylnitronitrosoguanidine results in increased NAD metabolic process], in A549 Cells (PMID 17643414)
- the compound inhibits the reaction [Methylnitronitrosoguanidine results in increased NAD metabolic process], in Endothelial Cells, Cell Line, Transformed (PMID 17643414)
- the compound inhibits the reaction [[Methylnitronitrosoguanidine results in increased NAD metabolic process] which results in decreased abundance of NAD], in A549 Cells (PMID 17643414)
- the compound inhibits the reaction [[Methylnitronitrosoguanidine results in increased NAD metabolic process] which results in decreased abundance of NAD], in Endothelial Cells, Cell Line, Transformed (PMID 17643414)
- the compound inhibits the reaction [sodium arsenite results in increased necroptotic process], in Lung, Cell Line, Tumor (PMID 36958258)
- the compound results in increased negative regulation of G2/M transition of mitotic cell cycle, in MCF-7 Cells (PMID 21840268)
- the compound inhibits the reaction [ERCC6 gene mutant form results in increased positive regulation of cellular respiration], in Fibroblasts, Cell Line, Transformed (PMID 25440059)
- the compound inhibits the reaction [Methylnitronitrosoguanidine results in increased positive regulation of NAD+ ADP-ribosyltransferase activity], in A549 Cells (PMID 17643414)
- the compound results in decreased positive regulation of single strand break repair, in Pleura, Epithelial Cells, Cell Line, Transformed (PMID 21543585)
- the compound results in decreased protein poly-ADP-ribosylation, in HEK293 Cells (PMID 27026705)
- the compound results in increased wound healing, spreading of cells, in Keratinocytes, Cells, Cultured (PMID 25014793)

Compound: 3-aminobenzamide (MeSH C025160)
